MNXR148276: S-Adenosyl-L-methionine:licodione 2'-O-methyltransferase

Reaction: S-adenosyl-L-homocysteine + 2'-O-Methyllicodione + H(+) = S-adenosyl-L-methionine + Licodione
Mass and charge balanced.
Compounds:
- S-adenosyl-L-homocysteine (MNXM1102167; chebi:57856), C14H20N6O5S, charge 0, SMILES NC1=NC=NC2=C1N=CN2[C@@H]1O[C@H](CSCC[C@H]([NH3+])C(=O)[O-])[C@@H](O)[C@H]1O
- 2'-O-Methyllicodione (MNXM1371638; seedM:cpd01870), C16H13O5, charge -1, SMILES COC1=CC(O)=CC=C1C([O-])=CC(=O)C1=CC=C(O)C=C1
- H(+) (MNXM1; mnx:PROTON), H, charge 1, SMILES [H+]
- S-adenosyl-L-methionine (MNXM1363767; chebi:59789), C15H23N6O5S, charge 1, SMILES C[S+](CC[C@H]([NH3+])C(=O)[O-])C[C@H]1O[C@@H](N2C=NC3=C2N=CN=C3N)[C@H](O)[C@@H]1O
- Licodione (MNXM732887; seedM:cpd01119), C15H11O5, charge -1, SMILES O=C(C=C([O-])C1=CC=C(O)C=C1)C1=CC=C(O)C=C1O
EC numbers: 2.1.1.65 (licodione 2'-O-methyltransferase)

The same reaction in each source database:
- ModelSEED rxn02587 (S-Adenosyl-L-methionine:licodione 2'-O-methyltransferase; R03623; S-adenosyl-L-methionine:licodione 2'-O-methyltransferase; licodione 2'-O-methyltransferase): S-Adenosyl-L-methionine + Licodione = S-Adenosyl-homocysteine + H+ + 2'-O-Methyllicodione
